Imidazole lactate (cpd03300) in ModelSEED biochemistry

formula C6H7N2O3-, charge -1, mass 155.0; SMILES O=C([O-])C(O)Cc1c[nH]cn1; InChIKey ACZFBYCNAVEFLC-UHFFFAOYSA-N

Synonyms: (S)-3-(imidazol-5-yl)-lactate; 2-Hydroxy-3-(1H-imidazol-5-yl)-propanoic acid; 2-hydroxy-3-(1H-imidazol-5-yl)propanoate; 3-(imidazol-5-yl)lactate; Imidazole lactic acid; imidazol-5-yl-lactate; imidazole-lactate

KEGG C05568; MetaCyc IMIDAZOLE-LACTATE

Formed in:
- NADH + 2 H+ + Imidazole pyruvate <=> NAD + Imidazole lactate (rxn03330, EC 1.1.1.111)
Consumed in:
- Imidazole lactate + NAD-P-OR-NOP <=> 2 H+ + Imidazole pyruvate + NADH-P-OR-NOP (rxn19925, EC 1.1.1.111)
- NADP + Imidazole lactate <=> NADPH + 2 H+ + Imidazole pyruvate (rxn36748, EC 1.1.1.111)